MNXR193156: reaction in the MetaNetX namespace

Reaction: acetyl-CoA (MNXM1104266) + 3,23-dioxo-23,24-bisnorchol-4-ene (MNXM1132341) = 22-hydroxy-3-oxochol-4-en-24-oyl-CoA (MNXM9905)
Mass and charge balanced.

The same reaction in each source database:
- MetaCyc RXN-21472: 22-hydroxy-3-oxochol-4-en-24-oyl-CoA => 3,23-dioxo-23,24-bisnorchol-4-ene + acetyl-CoA
